Lipid IV(A) biosynthesis in Helicobacter pylori (strain HPAG1)

Class: Glycolipid biosynthesis

Sub-pathway: lipid IV(A) from (3R)-3-hydroxytetradecanoyl-[acyl-carrier-protein] and UDP-N-acetyl-alpha-D-glucosamine
Step 1 of 6: Acyl-[acyl-carrier-protein]--UDP-N-acetylglucosamine O-acyltransferase, gene lpxA (HPAG1_1321), UniProt Q1CRN4, EC 2.3.1.129
  a (3R)-hydroxyacyl-[ACP] + UDP-N-acetyl-alpha-D-glucosamine = a UDP-3-O-[(3R)-3-hydroxyacyl]-N-acetyl-alpha-D-glucosamine + holo-[ACP] [RHEA:67812]
  Location: Cytoplasm
  Function: Involved in the biosynthesis of lipid A, a phosphorylated glycolipid that anchors the lipopolysaccharide to the outer membrane of the cell.
  Evidence for the pathway: by sequence model
Step 2 of 6: UDP-3-O-acyl-N-acetylglucosamine deacetylase, gene lpxC (HPAG1_0395), UniProt Q1CUB0, EC 3.5.1.108
  a UDP-3-O-[(3R)-3-hydroxyacyl]-N-acetyl-alpha-D-glucosamine + H2O = a UDP-3-O-[(3R)-3-hydroxyacyl]-alpha-D-glucosamine + acetate [RHEA:67816]
  Cofactors: Zn(2+)
  Evidence for the pathway: by sequence model
Step 6 of 6: Tetraacyldisaccharide 4'-kinase, gene lpxK (HPAG1_0332), UniProt Q1CUH3, EC 2.7.1.130
  a lipid A disaccharide + ATP = a lipid IVA + ADP + H(+) [RHEA:67840]
  Function: Transfers the gamma-phosphate of ATP to the 4'-position of a tetraacyldisaccharide 1-phosphate intermediate (termed DS-1-P) to form tetraacyldisaccharide 1,4'-bis-phosphate (lipid IVA).
  Evidence for the pathway: by sequence model
